EC 4.3.1.19: threonine ammonia-lyase (BRENDA) (part 3 of 3)
Reaction: L-threonine = 2-oxobutanoate + NH3

Protein in Euglena gracilis: dehydratase I and dehydratase II [Oda 1983]
Substrates and products in Euglena gracilis: L-serine -> pyruvate + NH3 (dehydratase I: 26% of the activity with L-Thr, dehydratase II: 16% of the activity with L-Thr) [Oda 1983]; L-threonine -> 2-oxobutanoate + NH3 [Oda 1983]
Activators (+) in Euglena gracilis: dehydratase I and II: not affected by adenylates [Oda 1983]
Inhibitors (-) in Euglena gracilis: Ile (dehydratase I, 50% inhibition at 0.35 mM) [Oda 1983]; Leu (dehydratase I, 6 mM, 50% inhibition) [Oda 1983]
KM in Euglena gracilis: 13 mM for L-Thr (dehydratase II) [Oda 1983]; 34 mM for L-Thr (dehydratase I) [Oda 1983]
Molecular weight in Euglena gracilis: 250000 Da (dehydratase II, gel filtration) [Oda 1983]
pH optimum in Euglena gracilis: 8.5 (dehydratase II) [Oda 1983]; 9.5-11 (dehydratase I) [Oda 1983]
Thermal stability in Euglena gracilis: 37 °C (10 min, 16% loss of activity of dehydratase I and 36% loss of activity of dehydratase II, loss of activity of dehydratase I is prevented by 1 mM Ile, but that of dehydratase II is not) [Oda 1983]
Stability in Euglena gracilis: loss of activity of dehydratase I at 37 C is prevented by 1 mM Ile, but that of dehydratase II is not [Oda 1983]
Purification in Euglena gracilis: partial [Oda 1983]

Protein in Thermus sp.: X-1 [Higa 1973]
Substrates and products in Thermus sp.: L-serine -> pyruvate + NH3 [Higa 1973]; L-threonine -> 2-oxobutanoate + NH3 [Higa 1973]
Cofactors in Thermus sp.: pyridoxal 5'-phosphate (required) [Higa 1973]
Inhibitors (-) in Thermus sp.: Ile (feed-back inhibition) [Higa 1973]
KM in Thermus sp.: 14 mM for L-Thr [Higa 1973]
Molecular weight in Thermus sp.: 100000-115000 Da (gel filtration) [Higa 1973]
pH optimum in Thermus sp.: 8 [Higa 1973]
Temperature optimum in Thermus sp.: 85-90 °C [Higa 1973]
Temperature range in Thermus sp.: 60-98 °C (60°C: about 30% of maximal activity, 98°C: about 15% of maximal activity) [Higa 1973]
Thermal stability in Thermus sp.: 70 °C (1 h, 15% loss of activity) [Higa 1973]; 90 °C (rapid inactivation) [Higa 1973]
Storage in Thermus sp.: -20°C, 0.05 M potassium phosphate, pH 7.2, enzyme concentration 0.06 mg/ml, half-life: 4 weeks [Higa 1973]
Purification in Thermus sp.: partial [Higa 1973]

Protein in Anacystis marina: studied in [Desai 1972]
Substrates and products in Anacystis marina: L-threonine -> 2-oxobutanoate + NH3 [Desai 1972]
Inhibitors (-) in Anacystis marina: 2,2'-dithiodipyridine [Desai 1972]; hydrazine [Desai 1972]; hydroxylamine [Desai 1972]; iodoacetamide [Desai 1972]; isoniazid [Desai 1972]; methoxylamine [Desai 1972]; NEM [Desai 1972]; NSD-1055 [Desai 1972]; p-chloromercuriphenyl sulfonate [Desai 1972]; Semicarbazide [Desai 1972]
pH optimum in Anacystis marina: 8.9 [Desai 1972]

Protein in Synechococcus sp. PCC 7002: i.e. Agmenellum quadruplicatum [Desai 1972]
Substrates and products in Synechococcus sp. PCC 7002: L-threonine -> 2-oxobutanoate + NH3 [Desai 1972]
Inhibitors (-) in Synechococcus sp. PCC 7002: 2,2'-dithiodipyridine [Desai 1972]; hydrazine [Desai 1972]; hydroxylamine [Desai 1972]; iodoacetamide [Desai 1972]; isoniazid [Desai 1972]; methoxylamine [Desai 1972]; NEM [Desai 1972]; NSD-1055 [Desai 1972]; p-chloromercuriphenyl sulfonate [Desai 1972]; Semicarbazide [Desai 1972]
pH optimum in Synechococcus sp. PCC 7002: 8.5 [Desai 1972]

Protein in Tetraselmis maculata: studied in [Desai 1972]
Substrates and products in Tetraselmis maculata: L-threonine -> 2-oxobutanoate + NH3 [Desai 1972]
Inhibitors (-) in Tetraselmis maculata: 2,2'-dithiodipyridine [Desai 1972]; hydrazine [Desai 1972]; hydroxylamine [Desai 1972]; iodoacetamide (weak) [Desai 1972]; isoniazid [Desai 1972]; methoxylamine [Desai 1972]; NEM [Desai 1972]; NSD-1055 [Desai 1972]; p-chloromercuriphenyl sulfonate [Desai 1972]; Semicarbazide [Desai 1972]
pH optimum in Tetraselmis maculata: 8.7 [Desai 1972]

Protein in Anaerotignum propionicum: studied in [Hofmeister 1993]
Substrates and products in Anaerotignum propionicum: L-Ser -> pyruvate + NH3 [Hofmeister 1993]; L-threonine -> 2-oxobutanoate + NH3 [Hofmeister 1993]
Cofactors in Anaerotignum propionicum: pyridoxal 5'-phosphate (required) [Hofmeister 1993]
Inhibitors (-) in Anaerotignum propionicum: hydroxylamine [Hofmeister 1993]; NaBH4 [Hofmeister 1993]; phenylhydrazine (reversed by pyridoxal 5'-phosphate) [Hofmeister 1993]
KM in Anaerotignum propionicum: 7.7 mM for L-Thr [Hofmeister 1993]; 380 mM for L-Ser [Hofmeister 1993]
Subunits in Anaerotignum propionicum: tetramer (4 * 39000, SDS-PAGE) [Hofmeister 1993]
Molecular weight in Anaerotignum propionicum: 39000 Da (4 * 39000, SDS-PAGE) [Hofmeister 1993]; 160000 Da (gel filtration) [Hofmeister 1993]

Protein in Geobacillus stearothermophilus: studied in [Muramatsu 1996]
Substrates and products in Geobacillus stearothermophilus: L-threonine -> 2-oxobutanoate + NH3 [Muramatsu 1996]
Inhibitors (-) in Geobacillus stearothermophilus: Ile (more sensitive at 40 C than at 65 C) [Muramatsu 1996]; L-Val (slight inhibition) [Muramatsu 1996]
KM in Geobacillus stearothermophilus: 5.7 mM for L-Thr (at 40°C) [Muramatsu 1996]; 13.9 mM for L-Thr (at 65°C) [Muramatsu 1996]
Subunits in Geobacillus stearothermophilus: tetramer (4 * 49000, SDS-PAGE) [Muramatsu 1996]
Molecular weight in Geobacillus stearothermophilus: 49000 Da (4 * 49000, SDS-PAGE) [Muramatsu 1996]; 200000 Da (gel filtration) [Muramatsu 1996]
pH optimum in Geobacillus stearothermophilus: 9.2-9.6 (at 40 C and 65 C) [Muramatsu 1996]
Temperature optimum in Geobacillus stearothermophilus: 65 °C [Muramatsu 1996]
Storage in Geobacillus stearothermophilus: 4°C, pH 7.2 or 9.0, 24 h, complete inactivation after 7 days, stable in presence of egg albumin [Muramatsu 1996]

Protein in Chroomonas salina: studied in [Desai 1972]
Substrates and products in Chroomonas salina: L-threonine -> 2-oxobutanoate + NH3 [Desai 1972]
Inhibitors (-) in Chroomonas salina: 2,2'-dithiodipyridine [Desai 1972]; dithiothreitol [Desai 1972]; hydrazine [Desai 1972]; hydroxylamine [Desai 1972]; methoxylamine [Desai 1972]; NEM [Desai 1972]; NSD-1055 [Desai 1972]; p-chloromercuriphenyl sulfonate [Desai 1972]
pH optimum in Chroomonas salina: 8.8 [Desai 1972]

Protein in Hemiselmis virescens: studied in [Desai 1972]
Substrates and products in Hemiselmis virescens: L-threonine -> 2-oxobutanoate + NH3 [Desai 1972]
Inhibitors (-) in Hemiselmis virescens: 2,2'-dithiodipyridine [Desai 1972]; dithiothreitol [Desai 1972]; hydrazine [Desai 1972]; hydroxylamine [Desai 1972]; methoxylamine [Desai 1972]; NEM [Desai 1972]; NSD-1055 [Desai 1972]; p-chloromercuriphenyl sulfonate [Desai 1972]
pH optimum in Hemiselmis virescens: 8.9 [Desai 1972]

Protein in Porphyridium purpureum: studied in [Desai 1972]
Substrates and products in Porphyridium purpureum: L-threonine -> 2-oxobutanoate + NH3 [Desai 1972]
Inhibitors (-) in Porphyridium purpureum: 2,2'-dithiodipyridine [Desai 1972]; hydrazine [Desai 1972]; hydroxylamine [Desai 1972]; isoniazid [Desai 1972]; methoxylamine [Desai 1972]; NEM [Desai 1972]; NSD-1055 [Desai 1972]; p-chloromercuriphenyl sulfonate [Desai 1972]
pH optimum in Porphyridium purpureum: 9.5 [Desai 1972]

Protein in Geobacter sulfurreducens: tdcB (Q74FW6) (strain DL-1, ATCC 51573, gene GSU0486 or tcdB) [Risso 2008]
Natural substrates and products in Geobacter sulfurreducens: L-threonine -> 2-oxobutanoate + NH3 (a step in the pathway for the biosynthesis of isoleucine via isoleucine precursor 2-oxobutanoate generated from threonine, this pathway accounts for a minor fraction of isoleucine biosynthesis, while the majority of isoleucine is instead derived from acetyl-coenzyme A and pyruvate, possibly via the citramalate pathway, overview) [Risso 2008]
Substrates and products in Geobacter sulfurreducens: L-threonine -> 2-oxobutanoate + NH3 [Risso 2008]; GSU0486 also catalyzes the deamination of L-serine, EC 4.3.1.17 [Risso 2008]
Inhibitors (-) in Geobacter sulfurreducens: TcdB is not inhibited by isoleucine [Risso 2008]
Specific activity in Geobacter sulfurreducens: 0.189 µmol/min/mg (strain DL-1) [Risso 2008]
Cloning in Geobacter sulfurreducens: gene tcdB, phylogenetic analysis of threonine ammonia-lyases [Risso 2008]
Names used in Geobacter sulfurreducens: GSU0486 [Risso 2008]; tdcB [Risso 2008]; Thr ammonia-lyase [Risso 2008]; threonine ammonia-lyase [Risso 2008]

Protein in Streptomyces griseus: studied in [Yu 2013]
Substrates and products in Streptomyces griseus: L-threonine -> 2-oxobutanoate + NH3 [Yu 2013]
Specific activity in Streptomyces griseus: 1000 µmol/min/mg (pH 8, 22°C) [Yu 2013]
Molecular weight in Streptomyces griseus: 42600 Da [Yu 2013]
pH optimum in Streptomyces griseus: 8 (assay at) [Yu 2013]
Temperature optimum in Streptomyces griseus: 22 °C (assay at) [Yu 2013]
Thermal stability in Streptomyces griseus: 47 °C (T50: 47°C) [Yu 2013]
Cloning in Streptomyces griseus: expressed in Escherichia coli as a His-tagged fusion protein [Yu 2013]
Purification in Streptomyces griseus: using Ni-NTA chromatography [Yu 2013]
Names used in Streptomyces griseus: SgBTD1 [Yu 2013]; threonine dehydratase [Yu 2013]

Protein in Corynebacterium sp.: studied in [Bell 1977]
Natural substrates and products in Corynebacterium sp.: L-Thr -> ? (constitutive enzyme) [Bell 1977]
Substrates and products in Corynebacterium sp.: L-allothreonine -> ? (5% of the activity L-Thr) [Bell 1977]; L-serine -> pyruvate + NH3 (6% of the activity with L-Thr) [Bell 1977]; L-threonine -> 2-oxobutanoate + NH3 [Bell 1977]
Activators (+) in Corynebacterium sp.: L-Val (activates) [Bell 1977]
Inhibitors (-) in Corynebacterium sp.: Ile (0.06 mM, 50% inhibition) [Bell 1977]
Ki in Corynebacterium sp.: 0.06 mM for Ile [Bell 1977]
pH optimum in Corynebacterium sp.: 8-9 (Tris/HCl buffer and diethanolamine buffer) [Bell 1977]
Purification in Corynebacterium sp.: partial [Bell 1977]

Protein in Crataegus laevigata: studied in [Dougall 1979]
Substrates and products in Crataegus laevigata: DL-allo-cystathionine -> ? (at 20% of the activity with L-Thr) [Dougall 1979]; L-serine -> pyruvate + NH3 (45% of the activity with L-Thr) [Dougall 1979]
Metals and ions in Crataegus laevigata: K+ (high requirement) [Dougall 1979]; Rb+ (can partially replace K+ in activation) [Dougall 1979]
Inhibitors (-) in Crataegus laevigata: Ile (reversed by Vla) [Dougall 1979]; nitrate [Dougall 1979]
Source tissue in Crataegus laevigata: tissue culture [Dougall 1979]
pH optimum in Crataegus laevigata: 9.2-9.6 [Dougall 1979]
Storage in Crataegus laevigata: 0°C, rapid loss of activity unless maintained in presence of Ile and potassium phosphate [Dougall 1979]

Protein in Acidiphilium acidophilum: studied in [Proteau 1980]
Substrates and products in Acidiphilium acidophilum: L-threonine -> 2-oxobutanoate + NH3 [Proteau 1980]
Inhibitors (-) in Acidiphilium acidophilum: Ile (reversed by low concentrations of L-Val) [Proteau 1980]; L-Val (competitive) [Proteau 1980]
KM in Acidiphilium acidophilum: 0.25 mM for L-Thr [Proteau 1980]
pH optimum in Acidiphilium acidophilum: 9-10 [Proteau 1980]
Storage in Acidiphilium acidophilum: 4°C, loss of activity after storage of more than one day [Proteau 1980]
Purification in Acidiphilium acidophilum: partial [Proteau 1980]

Protein in Nicotiana attenuata: TD (Q9AXU4) [Kang 2006]
Natural substrates and products in Nicotiana attenuata: L-threonine -> 2-oxobutanoate + NH3 [Kang 2006]
Activators (+) in Nicotiana attenuata: the plant activates threonine deaminase in tissues attacked by herbivores [Kang 2006]
Source tissue in Nicotiana attenuata: leaf [Kang 2006]
pH optimum in Nicotiana attenuata: 9 (activity assay) [Kang 2006]
Temperature optimum in Nicotiana attenuata: 37 °C (activity assay) [Kang 2006]
Names used in Nicotiana attenuata: TD [Kang 2006]; Threonine deaminase [Kang 2006]

Protein in Coturnix japonica: Japanese quail, male [Akagi 2004]
Natural substrates and products in Coturnix japonica: L-threonine -> 2-oxobutanoate + NH3 [Akagi 2004]
Specific activity in Coturnix japonica: activity is much lower in quail liver than in rat liver, regardless of the nutritional state. The specific activity in the normal rat liver is 15times higher than that of the control quail group. Activities in liver of the fastened, the 1% threonine-enriched and the 5% threonine-enriched group are about 2, 1.3 and 1.5times higher, respectively, than that of the control group of quails [Akagi 2004]
Source tissue in Coturnix japonica: liver [Akagi 2004]
Names used in Coturnix japonica: EC 4.2.1.16 (formerly) [Akagi 2004]; TH [Akagi 2004]; threonine dehydratase [Akagi 2004]

Protein in Nicotiana sp.: studied in [Joshi 2010]
Inhibitors (-) in Nicotiana sp.: feedback-inhibition of threonine deaminase by branched-chain amino acids [Joshi 2010]
Function in Nicotiana sp.: malfunction (reduced threoinine deaminase causes severe growth defects) [Joshi 2010]; metabolism (involved in methionine metabolism, plays a predominant role in isoleucine synthesis) [Joshi 2010]
Expression in Nicotiana sp.: up-regulated (induced transcription in response to osmotic stress) [Joshi 2010]
Localisation in Nicotiana sp.: plastid [Joshi 2010]
Names used in Nicotiana sp.: threonine deaminase/dehydratase [Joshi 2010]

Protein in Fusarium graminearum: FGRAMPH1_01T00793 (V6QU65) [Liu 2015]
Natural substrates and products in Fusarium graminearum: L-threonine -> 2-oxobutanoate + NH3 (the enzyme catalyzes the first step in the biosynthesis pathway of isoleucine for conversion of threonine to 2-oxobutanoate) [Liu 2015]
Substrates and products in Fusarium graminearum: L-threonine -> 2-oxobutanoate + NH3 [Liu 2015]
Function in Fusarium graminearum: malfunction (the FgILV1 deletion mutant DELTAFgIlv1-3 is unable to grow on minimal medium or fructose gelatin agar which lacks isoleucine. The mutant displays decreased virulence on wheat heads and a low level of deoxynivalenol production in wheat kernels. Deletion of FgILV1 also causes defects in conidial formation and germination) [Liu 2015]; metabolism (the enzyme catalyzes the first step in the biosynthesis pathway of isoleucine for conversion of threonine to 2-oxobutanoate. FgIlv1 is an essential component in isoleucine biosynthesis and is required for various cellular processes including mycelial and conidial morphogenesis, deoxynivalenol biosynthesis, and full virulence in Fusarium graminearum) [Liu 2015]
Names used in Fusarium graminearum: FgIlv1 [Liu 2015]; Threonine deaminase [Liu 2015]

Protein in Pseudomonas aeruginosa: studied in [Lam 1978]
Substrates and products in Pseudomonas aeruginosa: L-serine -> pyruvate + NH3 (20% of the activity with L-Ser) [Lam 1978]; L-threonine -> 2-oxobutanoate + NH3 [Lam 1978]
Cofactors in Pseudomonas aeruginosa: pyridoxal 5'-phosphate (required) [Lam 1978]
pH optimum in Pseudomonas aeruginosa: 8.7-9.1 [Lam 1978]
Thermal stability in Pseudomonas aeruginosa: 55 °C (10 min, stable) [Lam 1978]

Protein in Clostridium tetanomorphum: studied in [Shizuta 1976]
Substrates and products in Clostridium tetanomorphum: L-threonine -> 2-oxobutanoate + NH3 [Shizuta 1976]
Cofactors in Clostridium tetanomorphum: ADP (activates) [Shizuta 1976]; pyridoxal 5'-phosphate (contains 4 mol of pyridoxal 5'-phosphate per mol of enzyme) [Shizuta 1976]; pyridoxal 5'-phosphate (cofactor) [Shizuta 1976]
Molecular weight in Clostridium tetanomorphum: 184000 Da [Shizuta 1976]

Protein in Cereibacter sphaeroides: biosynthetic threonine deaminase [Barritt 1972]
Substrates and products in Cereibacter sphaeroides: L-threonine -> 2-oxobutanoate + NH3 [Barritt 1972]
Inhibitors (-) in Cereibacter sphaeroides: Ile [Barritt 1972]
Specific activity in Cereibacter sphaeroides: 48.3 µmol/min/mg [Barritt 1972]
Molecular weight in Cereibacter sphaeroides: 210000 Da (gel filtration) [Barritt 1972]
Stability in Cereibacter sphaeroides: dithiothreitol, allothreonine and pyridoxal phosphate are all required to maintain a stable form of threonine dehydratase [Barritt 1972]

Protein in Morganella morganii AKU 0084: biosynthetic threonine deaminase [Yoshida 1982]
Substrates and products in Morganella morganii AKU 0084: beta-chloro-L-Ala -> ? [Yoshida 1982]; L-Cys -> ? [Yoshida 1982]; L-serine -> pyruvate + NH3 [Yoshida 1982]; L-threonine -> 2-oxobutanoate + NH3 [Yoshida 1982]

Protein in Corynebacterium sp. F5 / NCIMB 11102: studied in [Bell 1977]
Natural substrates and products in Corynebacterium sp. F5 / NCIMB 11102: L-Thr -> ? (constitutive enzyme) [Bell 1977]
Substrates and products in Corynebacterium sp. F5 / NCIMB 11102: L-allothreonine -> ? (5% of the activity L-Thr) [Bell 1977]; L-serine -> pyruvate + NH3 (6% of the activity with L-Thr) [Bell 1977]; L-threonine -> 2-oxobutanoate + NH3 [Bell 1977]

Protein in Ovis aries: studied in [Doonan 1974]
Natural substrates and products in Ovis aries: L-Thr -> ? (inducible enzyme) [Doonan 1974]
Substrates and products in Ovis aries: L-serine -> pyruvate + NH3 (rapid loss of activity during Ser deamination) [Doonan 1974]; L-threonine -> 2-oxobutanoate + NH3 [Doonan 1974]
Source tissue in Ovis aries: liver [Doonan 1974]

Protein in Salmonella enterica: studied in [Schmitz 2004]
Natural substrates and products in Salmonella enterica: L-threonine -> 2-oxobutanoate + NH3 [Schmitz 2004]
Inhibitors (-) in Salmonella enterica: L-isoleucine (allosteric inhibition) [Schmitz 2004]
Variants in Salmonella enterica: mutants lacking yjgF generate an isoleucine-insensitive protein [Schmitz 2004]
Names used in Salmonella enterica: Threonine deaminase [Schmitz 2004]

Protein in Pseudomonas syringae: gene ilvA [Sahu 2008]
Natural substrates and products in Pseudomonas syringae: L-threonine -> 2-oxobutanoate + NH3 (biodegradation of L-threonine, the enzyme is involved in the biosynthetis pathway for isoleucine production, which is competitng with the valine biosynthetic pathway for the second precursor pyruvate) [Sahu 2008]
Substrates and products in Pseudomonas syringae: L-threonine -> 2-oxobutanoate + NH3 [Sahu 2008]
Source tissue in Pseudomonas syringae: pH for growth is in the range of pH 6.0-pH 9.0, optimal growth around pH 7.0, optimal growth conditions, overview [Sahu 2008]
Names used in Pseudomonas syringae: Threonine deaminase [Sahu 2008]

Protein in Streptococcus pneumoniae: studied in [Yan 2012]
Function in Streptococcus pneumoniae: malfunction (sp0454 deletion mutant is less virulent in a murine intranasal infection model) [Yan 2012]; physiological function (SP0454 contributes to virulence and colonization) [Yan 2012]
Names used in Streptococcus pneumoniae: sp0454 [Yan 2012]; threonine dehydratase [Yan 2012]

Protein in Chloroflexus aurantiacus Ok-79-fl: studied in [Laakmann-Ditges 1988]
Natural substrates and products in Chloroflexus aurantiacus Ok-79-fl: L-Thr -> ? (isoleucine-insensitive enzyme is subject to glucose-mediated catabolite repression) [Laakmann-Ditges 1988]
Substrates and products in Chloroflexus aurantiacus Ok-79-fl: L-serine -> pyruvate + NH3 [Laakmann-Ditges 1988]; L-threonine -> 2-oxobutanoate + NH3 [Laakmann-Ditges 1988]

Protein in Geobacter sulfurreducens DSM 12127: tdcB (Q74FW6) (strain DL-1, ATCC 51573, gene GSU0486 or tcdB) [Risso 2008]
Natural substrates and products in Geobacter sulfurreducens DSM 12127: L-threonine -> 2-oxobutanoate + NH3 (a step in the pathway for the biosynthesis of isoleucine via isoleucine precursor 2-oxobutanoate generated from threonine, this pathway accounts for a minor fraction of isoleucine biosynthesis, while the majority of isoleucine is instead derived from acetyl-coenzyme A and pyruvate, possibly via the citramalate pathway, overview) [Risso 2008]
Substrates and products in Geobacter sulfurreducens DSM 12127: L-threonine -> 2-oxobutanoate + NH3 [Risso 2008]; GSU0486 also catalyzes the deamination of L-serine, EC 4.3.1.17 [Risso 2008]

Protein in Brettanomyces anomalus / Cyberlindnera jadinii / Meyerozyma guilliermondii / Ogataea angusta / Ogataea henricii / Ogataea pini / Rhodotorula toruloides / Saccharomyces cerevisiae / Solicoccozyma terrea / Sporidiobolus salmonicolor / Trigonopsis variabilis / Wickerhamomyces anomalus / Yarrowia lipolytica: studied in [Bode 1986a]
Substrates and products in Brettanomyces anomalus / Cyberlindnera jadinii / Meyerozyma guilliermondii / Ogataea angusta / Ogataea henricii / Ogataea pini / Rhodotorula toruloides / Saccharomyces cerevisiae / Solicoccozyma terrea / Sporidiobolus salmonicolor / Trigonopsis variabilis / Wickerhamomyces anomalus / Yarrowia lipolytica: L-threonine -> 2-oxobutanoate + NH3 [Bode 1986a]
Activators (+) in Brettanomyces anomalus / Cyberlindnera jadinii / Meyerozyma guilliermondii / Ogataea angusta / Ogataea henricii / Ogataea pini / Rhodotorula toruloides / Saccharomyces cerevisiae / Solicoccozyma terrea / Sporidiobolus salmonicolor / Trigonopsis variabilis / Wickerhamomyces anomalus / Yarrowia lipolytica: phosphate (increases activity) [Bode 1986a]

Protein in Euglena gracilis SM-ZK: dehydratase I and dehydratase II [Oda 1983]
Substrates and products in Euglena gracilis SM-ZK: L-serine -> pyruvate + NH3 (dehydratase I: 26% of the activity with L-Thr, dehydratase II: 16% of the activity with L-Thr) [Oda 1983]; L-threonine -> 2-oxobutanoate + NH3 [Oda 1983]

Protein in Pseudomonas aeruginosa PAC1: studied in [Lam 1978]
Substrates and products in Pseudomonas aeruginosa PAC1: L-serine -> pyruvate + NH3 (20% of the activity with L-Ser) [Lam 1978]; L-threonine -> 2-oxobutanoate + NH3 [Lam 1978]

Protein in Thermus sp. X-1: X-1 [Higa 1973]
Substrates and products in Thermus sp. X-1: L-serine -> pyruvate + NH3 [Higa 1973]; L-threonine -> 2-oxobutanoate + NH3 [Higa 1973]

Protein in Pseudomonas syringae Lz4W: gene ilvA [Sahu 2008]
Natural substrates and products in Pseudomonas syringae Lz4W: L-threonine -> 2-oxobutanoate + NH3 (biodegradation of L-threonine, the enzyme is involved in the biosynthetis pathway for isoleucine production, which is competitng with the valine biosynthetic pathway for the second precursor pyruvate) [Sahu 2008]
Substrates and products in Pseudomonas syringae Lz4W: L-threonine -> 2-oxobutanoate + NH3 [Sahu 2008]

Protein in Fusarium graminearum PH-1: FGRAMPH1_01T00793 (V6QU65) [Liu 2015]
Natural substrates and products in Fusarium graminearum PH-1: L-threonine -> 2-oxobutanoate + NH3 (the enzyme catalyzes the first step in the biosynthesis pathway of isoleucine for conversion of threonine to 2-oxobutanoate) [Liu 2015]
Substrates and products in Fusarium graminearum PH-1: L-threonine -> 2-oxobutanoate + NH3 [Liu 2015]

Protein in Escherichia coli K 12: studied in [Kim 1982, Kagan 1975, Park 1979, Eisenstein 1991]
Substrates and products in Escherichia coli K 12: L-threonine -> 2-oxobutanoate + NH3 [Kim 1982, Kagan 1975, Park 1979, Eisenstein 1991]

Protein in Corynebacterium glutamicum ATCC 13032: ilvA (Q04513) [Guo 2015]

References:
[Hofmeister 1993] Hofmeister, A.E.M.; Grabowski, R.; Linder, D.; Buckel, W. L-Serine and L-threonine dehydratase from Clostridium propionicum. Two enzymes with different prosthetic groups (1993), Eur. J. Biochem., 215, 341-349.
[Laakmann-Ditges 1988] Laakmann-Ditges, G.; Klemme, J.H. Amino acid metabolism in the thermophilic phototroph, Chloroflexus aurantiacus: properties and metabolic role of two L-threonine (L-serine) dehydratases (1988), Arch. Microbiol., 149, 249-254.
[Bode 1986a] Bode, R.; Birnbaum, D. Threonine dehydratase activity from several yeast species is activated and affected by phosphate (1986), FEMS Microbiol. Lett., 37, 189-192.
[Oda 1983] Oda, Y.; Nakano, Y.; Kitaoka, S. Occurence and some properties of two threonine dehydratases in Euglena gracilis (1983), J. Gen. Microbiol., 129, 57-61.
[Kim 1982] Kim, S.S.; Datta, P. Chemical characterization of biodegradative threonine dehydratases from two enteric bacteria (1982), Biochim. Biophys. Acta, 706, 27-35.
[Yoshida 1982] Yoshida, H.; Hanada, K.; Ohsawa, H.; Kumagai, H.; Yamada, H. Biosynthetic threonine deaminase from Proteus morganii (1982), Agric. Biol. Chem., 46, 1035-1042.
[Proteau 1980] Proteau, G.; Silver, M. Effects of amino acids on Thiobacillus acidophilus. II. Threonine deaminase (1980), Can. J. Microbiol., 26, 385-388.
[Lam 1978] Lam, V.M.S.; Yeung, Y.G. Properties of threonine deaminase from Pseudomonas aeruginosa (1978), FEMS Microbiol. Lett., 3, 219-221.
[Bell 1977] Bell, S.C.; Turner, J.M. Bacterial catabolism of threonine. Threonine degradation initiated by L-threonine hydro-lyase (deaminating) in a species of Corynebacterium (1977), Biochem. J., 164, 579-587.
[Shizuta 1976] Shizuta, Y.; Hayaishi, O. Regulation of biodegradative threonine deaminase (1976), Curr. Top. Cell. Regul., 11, 99-146.
[Muramatsu 1996] Muramatsu, N.; Nosoh, Y. Some catalytic and molecular properties of threonine deaminase from Bacillus stearothermophilus (1996), J. Biochem., 80, 485-490.
[Kagan 1975] Kagan, Z.S.; Dorozhko, A.I.; Kovaleva, S.V.; Yakovleva, L.I. Studies of homogeneous biosynthetic L-threonine dehydratase from Escherichia coli K-12. Some kinetic properties and molecular multiplicity (1975), Biochim. Biophys. Acta, 403, 208-220.
[Doonan 1974] Doonan, S.; Koerner, D.H.; Schmutzler, W.; Vernon, C.A. Inducibility and some properties of the threonine dehydratase of sheep liver (1974), Biochem. J., 144, 533-541.
[Higa 1973] Higa, E.H.; Ramaley, R.F. Purification and properties of threonine deaminase from the X-1 isolate of the genus Thermus (1973), J. Bacteriol., 114, 556-562.
[Barritt 1972] Barritt, G.J.; Morrison, J.F. Purification and properties of threonine dehydratase from Rhodopseudomonas spheroides (1972), Biochim. Biophys. Acta, 284, 508-520.
[Desai 1972] Desai, I.D.; Laub, D.; Anita, N.J. Comparative characterization of L-threonine dehydratase in seven species of unicellular marine algae (1972), Phytochemistry, 11, 277-287.
[Park 1979] Park, L.S.; Datta, P. Inhibition of Escherichia coli biodegradative threonine dehydratase by pyruvate (1979), J. Bacteriol., 138, 1026-1028.
[Eisenstein 1991] Eisenstein, E. Cloning, expression, purification, and characterization of biosynthetic threonine deaminase from Escherichia coli (1991), J. Biol. Chem., 266, 5801-5807.
[Dougall 1979] Dougall, D.K. Threonine deaminase from Paul's Scarlet rose tissue cultures (1979), Phytochemistry, 9, 959-964.
[Akagi 2004] Akagi, S.; Sato, K.; Ohmori, S. Threonine metabolism in Japanese quail liver (2004), Amino Acids, 26, 235-242.
[Schmitz 2004] Schmitz, G.; Downs, D.M. Reduced transaminase B (IlvE) activity caused by the lack of yjgF is dependent on the status of threonine deaminase (IlvA) in Salmonella enterica serovar typhimurium (2004), J. Bacteriol., 186, 803-810.
[Kang 2006] Kang, J.H.; Wang, L.; Giri, A.; Baldwin, I.T. Silencing threonine deaminase and JAR4 in Nicotiana attenuata impairs jasmonic acid-isoleucine-mediated defenses against Manduca sexta (2006), Plant Cell, 18, 3303-3320.
[Risso 2008] Risso, C.; Van Dien, S.J.; Orloff, A.; Lovley, D.R.; Coppi, M.V. Elucidation of an alternate isoleucine biosynthesis pathway in Geobacter sulfurreducens (2008), J. Bacteriol., 190, 2266-2274.
[Sahu 2008] Sahu, B.; Ray, M.K. Auxotrophy in natural isolate: minimal requirements for growth of the Antarctic psychrotrophic bacterium Pseudomonas syringae Lz4W (2008), J. Basic Microbiol., 48, 38-47.
[Joshi 2010] Joshi, V.; Joung, J.G.; Fei, Z.; Jander, G. Interdependence of threonine, methionine and isoleucine metabolism in plants: accumulation and transcriptional regulation under abiotic stress (2010), Amino Acids, 39, 933-947.
[Yan 2012] Yan, W.; Wang, H.; Xu, W.; Wu, K.; Yao, R.; Xu, X.; Dong, J.; Zhang, Y.; Zhong, W.; Zhang, X. SP0454, a putative threonine dehydratase, is required for pneumococcal virulence in mice (2012), J. Microbiol., 50, 511-517.
[Yu 2013] Yu, X.; Li, Y.; Wang, X. Molecular evolution of threonine dehydratase in bacteria (2013), PLoS ONE, 8, e80750.
[Liu 2015] Liu, X.; Xu, J.; Wang, J.; Ji, F.; Yin, X.; Shi, J. Involvement of threonine deaminase FgIlv1 in isoleucine biosynthesis and full virulence in Fusarium graminearum (2015), Curr. Genet., 61, 55-65 .
[Guo 2015] Guo, Y.; Xu, J.; Han, M.; Zhang, W. Generation of mutant threonine dehydratase and its effects on isoleucine synthesis in Corynebacterium glutamicum (2015), World J. Microbiol. Biotechnol., 31, 1369-1377 .